Organism: Halorhodospira halophila (strain DSM 244 / SL1) (Ectothiorhodospira halophila (strain DSM 244 / SL1))

Sub-pathway: D-glycero-alpha-D-manno-heptose 7-phosphate and D-glycero-beta-D-manno-heptose 7-phosphate from sedoheptulose 7-phosphate
Step 1 of 1: Phosphoheptose isomerase, gene gmhA (Hhal_2104), UniProt A1WYV6, EC 5.3.1.28
  2 D-sedoheptulose 7-phosphate = D-glycero-alpha-D-manno-heptose 7-phosphate + D-glycero-beta-D-manno-heptose 7-phosphate [RHEA:27489]
  Cofactors: Zn(2+)
  Location: Cytoplasm
  Evidence for the pathway: by sequence model

Pathway: D-glycero-D-manno-heptose 7-phosphate biosynthesis (carbohydrate biosynthesis) in Halorhodospira halophila (strain DSM 244 / SL1) (Ectothiorhodospira halophila (strain DSM 244 / SL1)).
